MNXR165628: vitamin-K-epoxide reductase (warfarin-sensitive)

Reaction: [protein]-disulfide (MNXM1090169) + phylloquinone (MNXM1364296) + H2O (WATER) = [protein]-dithiol (MNXM1090170) + 2,3-epoxyphylloquinone (MNXM1370934)
Not balanced or not checked.
Compounds:
- [protein]-disulfide (MNXM1090169; rheaG:10593)
- phylloquinone (MNXM1364296; chebi:18067), C31H46O2, charge 0, SMILES CC1=C(C/C=C(\C)CCC[C@H](C)CCC[C@H](C)CCCC(C)C)C(=O)C2=C(C=CC=C2)C1=O
- H2O (WATER; mnx:WATER), H2O, charge 0, SMILES [H]O[H]
- [protein]-dithiol (MNXM1090170; rheaG:10594)
- 2,3-epoxyphylloquinone (MNXM1370934; chebi:15759), C31H46O3, charge 0, SMILES C/C(=C\CC12OC1(C)C(=O)C1=C(C=CC=C1)C2=O)CCC[C@H](C)CCC[C@H](C)CCCC(C)C
EC numbers: 1.17.4.4 (vitamin-K-epoxide reductase (warfarin-sensitive))

The same reaction in each source database:
- Rhea 13817: phylloquinone + [protein]-disulfide + H2O = 2,3-epoxyphylloquinone + [protein]-dithiol
